Serine/threonine-protein kinase TAO3 (gene TAOK3, UniProt Q9H2K8, HMDBP09480, locus 12q); also called CTCL-associated antigen HD-CL-09, Cutaneous T-cell lymphoma-associated antigen HD-CL-09, Dendritic cell-derived protein kinase, JNK/SAPK-inhibitory kinase, Jun kinase-inhibitory kinase, Kinase from chicken homolog A, Thousand and one amino acid protein 3, hKFC-A

Organism: Homo sapiens
Type: enzyme
EC: 2.7.11.1
Location: Cell membrane; Cytoplasm; Peripheral membrane protein
General function: Involved in protein kinase activity
Specific function: Inhibits the basal activity of Jun kinase. Negatively regulated by epidermal growth factor (EGF). When overexpressed, may activate ERK1/ERK2 and JNK/SAPK
Domains: Pkinase (PF00069)

Associated metabolites:
Adenosine triphosphate; ADP; Epidermal growth factor

Gene Ontology:
Function: protein kinase activity; protein serine/threonine kinase activity; atp binding; adenyl ribonucleotide binding; adenyl nucleotide binding; purine nucleoside binding; kinase activity; transferase activity, transferring phosphorus-containing groups; transferase activity; catalytic activity; binding; nucleoside binding
Process: phosphorylation; protein amino acid phosphorylation; phosphate metabolic process; phosphorus metabolic process; cellular metabolic process; metabolic process

References:
PMID 15489334, PMID 18669648, PMID 19690332, PMID 18691976, PMID 19369195, PMID 17525332, PMID 17974005, PMID 14996095, PMID 17344846, PMID 11278723, PMID 13679851, PMID 10559204, PMID 10924369